RHEA:49080: dibenzothiophene 5-oxide + FMNH2 + O2 = dibenzothiophene 5,5-dioxide + FMN + H2O + H(+)

Left side:
- dibenzothiophene 5-oxide: CHEBI:23683; formula C12H8OS, charge 0; SMILES O=S1c2ccccc2-c2ccccc21
- FMNH2 [FMNH2(2−)]: CHEBI:57618; formula C17H21N4O9P, charge -2; SMILES Cc1cc2c(cc1C)N(C[C@H](O)[C@H](O)[C@H](O)COP(=O)([O-])[O-])c1[nH]c(=O)[nH]c(=O)c1N2
- O2 [dioxygen]: CHEBI:15379; formula O2, charge 0; SMILES O=O
Right side:
- dibenzothiophene 5,5-dioxide [dibenzothiophene sulfone]: CHEBI:90356; formula C12H8O2S, charge 0; SMILES O=S1(=O)c2ccccc2-c2ccccc21
- FMN [FMN(3−)]: CHEBI:58210; formula C17H18N4O9P, charge -3; SMILES Cc1cc2nc3c(=O)[n-]c(=O)nc-3n(C[C@H](O)[C@H](O)[C@H](O)COP(=O)([O-])[O-])c2cc1C
- H2O [water]: CHEBI:15377; formula H2O, charge 0; SMILES O
- H(+) [hydron]: CHEBI:15378; formula H, charge 1; SMILES [H+]
Reaction SMILES (left to right): O=S1C2=CC=CC=C2C2=CC=CC=C21.CC1=C(C)C=C2C(=C1)NC1=C(NC(=O)NC1=O)N2C[C@H](O)[C@H](O)[C@H](O)COP(=O)([O-])[O-].O=O>>O=S1(=O)C2=C(C=CC=C2)C2=C\C=C/C=C\21.CC1=C(C)C=C2C(=C1)/N=C1/C(=O)[N-]C(=O)N=C1N2C[C@H](O)[C@H](O)[C@H](O)COP(=O)([O-])[O-].[H]O[H].[H+]
Status: approved, chemically balanced.
Cross-references: MetaCyc RXN-622; KEGG R11162
Comment: RHEA:49080 part of RHEA:49072

Enzymes curated in Swiss-Prot (5 proteins, 4 organisms):
- Rhodococcus qingshengii: dszC, Dibenzothiophene monooxygenase (P54998; experimental; PMID:8824615, PMID:9634856)
- Mycolicibacterium goodii (Mycobacterium goodii): dszC, Dibenzothiophene monooxygenase (B2CML6; curator inference; PMID:19144512)
- Rhodococcus erythropolis (Arthrobacter picolinophilus): dszC, Dibenzothiophene monooxygenase (A0A0C6DRW4; curator inference); dszC, Dibenzothiophene monooxygenase (Q0ZIH5; curator inference; PMID:24975806)
- Rhodococcus erythropolis (strain XP): dszC, Dibenzothiophene monooxygenase (Q6WNP1; curator inference; PMID:24470304)

Literature: PMID:24470304, PMID:25627402, PMID:9634856
